Dopamine beta-Hydroxylase Deficiency (SMP0000498, PW000474)

Organism: Homo sapiens
Category: Metabolite Pathway / Disease

Summary
Dopamine beta-hydroxylase deficiency (or norepinephrine deficiency) is caused by mutation in the gene encoding dopamine beta-hydroxylase. Clinical features include orthostatic hypotension, ptosis, nasal stuffiness, and a neonatal history of delayed eye opening. Noradrenaline and adrenaline are generally not detectable in plasma, urine, and cerebrospinal fluid, but dopamine is increased 7- to 12-fold in plasma, 4-fold in urine, and 20-fold in CSF. Treatment with dihydroxyphenylserine has been shown to reduce symptoms and signs of postural hypotension and increase plasma levels of noradrenaline.

Reactions and transport
1. L-Tyrosine => Tyramine + Carbon dioxide; enzyme: Aromatic-L-amino-acid decarboxylase (DDC); EC 4.1.1.28; in Cytosol
2. Oxygen + Tyramine + Water => Homovanillin + Ammonia + Hydrogen peroxide; enzyme: Amiloride-sensitive amine oxidase [copper-containing] (AOC1); EC 1.4.3.22; in Cytosol
3. Homovanillin + NADP + Water => NADPH + p-Hydroxyphenylacetic acid; enzyme: Aldehyde dehydrogenase, dimeric NADP-preferring (ALDH3A1); EC 1.2.1.5; in Cytosol
4. Water + Homovanillin + NAD => Homovanillic acid + Hydrogen Ion + NADH; enzyme: Aldehyde dehydrogenase, dimeric NADP-preferring (ALDH3A1); EC 1.2.1.5; in Cytoplasm
5. Oxygen + Tyramine + Water => Homovanillin + Ammonia + Hydrogen peroxide; enzyme: Amine oxidase [flavin-containing] A (MAOA); EC 1.4.3.4; in Cytosol
6. Oxygen + Tyramine => Water + Dopamine; enzyme: Tyrosinase (TYR); EC 1.14.18.1; in Cell Membrane
7. Oxygen + Dopamine + Water => 3,4-Dihydroxyphenylacetaldehyde + Ammonia + Hydrogen peroxide; enzyme: Amine oxidase [flavin-containing] A (MAOA); EC 1.4.3.4; in Mitochondrial Outer Membrane
8. Water + NAD + 3,4-Dihydroxyphenylacetaldehyde => Hydrogen Ion + 3,4-Dihydroxybenzeneacetic acid + NADH; enzyme: 3,4-Dihydroxyphenylacetaldehyde (HAAO); EC 1.13.11.6; in Cytoplasm
9. 3,4-Dihydroxybenzeneacetic acid + Guaiacol => Homovanillic acid + Pyrocatechol; enzyme: Catechol O-methyltransferase (COMT); EC 2.1.1.6; in Cytoplasm
10. Dopamine + Guaiacol => 3-Methoxytyramine + Pyrocatechol; enzyme: Catechol O-methyltransferase (COMT); EC 2.1.1.6; in Cytoplasm
11. 3-Methoxytyramine + Oxygen + Water => Ammonia + Hydrogen peroxide + Homovanillin; enzyme: Amine oxidase [flavin-containing] A (MAOA); EC 1.4.3.4; in Mitochondrial Outer Membrane
12. Oxygen + Ascorbic acid + Dopamine => Norepinephrine + Dehydroascorbic acid + Water; enzyme: Dopamine beta-hydroxylase (DBH); EC 1.14.17.1; in Cell Membrane
13. Norepinephrine + Oxygen + Water => Ammonia + Hydrogen peroxide + 3,4-Dihydroxymandelaldehyde; enzyme: Amine oxidase [flavin-containing] A (MAOA); EC 1.4.3.4; in Cytosol
14. NAD + 3,4-Dihydroxymandelaldehyde => 3,4-Dihydroxyphenylglycol + NADH; enzyme: Alcohol dehydrogenase 1A (ADH1A); EC 1.1.1.1; in Cytosol
15. 3,4-Dihydroxyphenylglycol + Guaiacol => Vanylglycol + Pyrocatechol; enzyme: Catechol O-methyltransferase (COMT); EC 2.1.1.6; in Cytosol
16. NAD + 3,4-Dihydroxymandelaldehyde + Water => 3,4-Dihydroxymandelic acid + Hydrogen Ion + NADH; enzyme: Aldehyde dehydrogenase, dimeric NADP-preferring (ALDH3A1); EC 1.2.1.5; in Cytosol
17. 3,4-Dihydroxymandelic acid + Guaiacol => Pyrocatechol + Vanillylmandelic acid; enzyme: Catechol O-methyltransferase (COMT); EC 2.1.1.6; in Cytosol
18. Norepinephrine + Guaiacol => Normetanephrine + Pyrocatechol; enzyme: Catechol O-methyltransferase (COMT); EC 2.1.1.6; in Cytosol
19. Oxygen + Normetanephrine + Water => Ammonia + Hydrogen peroxide + 3-Methoxy-4-hydroxyphenylglycolaldehyde; enzyme: Amine oxidase [flavin-containing] A (MAOA); EC 1.4.3.4; in Cytosol
20. NADP + 3-Methoxy-4-hydroxyphenylglycolaldehyde + Water => Vanillylmandelic acid + NADPH; enzyme: Aldehyde dehydrogenase, dimeric NADP-preferring (ALDH3A1); EC 1.2.1.5; in Cytosol
21. Norepinephrine + S-Adenosylmethionine => S-Adenosylhomocysteine + Epinephrine; enzyme: Phenylethanolamine N-methyltransferase (PNMT); EC 2.1.1.28; in Cytosol
22. Oxygen + Epinephrine + Water => Methylamine + Hydrogen peroxide + 3,4-Dihydroxymandelaldehyde; enzyme: Amine oxidase [flavin-containing] A (MAOA); EC 1.4.3.4; in Cytosol
23. Epinephrine + Guaiacol => Pyrocatechol + Metanephrine; enzyme: Catechol O-methyltransferase (COMT); EC 2.1.1.6; in Cytosol
24. Oxygen + Metanephrine + Water => Ammonia + Hydrogen peroxide + 3-Methoxy-4-hydroxyphenylglycolaldehyde; enzyme: Amine oxidase [flavin-containing] A (MAOA); EC 1.4.3.4; in Cytosol
25. Tyramine + Oxygen => Water + L-Dopa; enzyme: Tyrosinase (TYR); EC 1.14.18.1; in Melanosome Membrane
26. Oxygen + 2 L-Dopa => 2 Dopaquinone + 2 Water; enzyme: Tyrosinase (TYR); EC 1.14.18.1; in Cytosol
27. Dopaquinone => Leucodopachrome
28. Leucodopachrome => L-Dopachrome; in Cytosol
29. L-Dopachrome => 5,6-Dihydroxyindole-2-carboxylic acid; enzyme: L-dopachrome tautomerase (DCT); EC 5.3.3.12; in Cytosol
30. Oxygen + 2 5,6-Dihydroxyindole-2-carboxylic acid => Melanin + Water; enzyme: Tyrosinase (TYR); EC 1.14.18.1; in Cytosol
31. Oxygen + L-Dopachrome => 5,6-Dihydroxyindole + Water; enzyme: Tyrosinase (TYR); EC 1.14.18.1; in Cytosol
32. Oxygen + 5,6-Dihydroxyindole => Indole-5,6-quinone + Water; enzyme: Tyrosinase (TYR); EC 1.14.18.1; in Cytosol
33. Indole-5,6-quinone => Melanin; in Cytosol
34. Oxygen + L-Dopa + Tetrahydrobiopterin => 4a-Hydroxytetrahydrobiopterin + Dopamine; enzyme: Aromatic-L-amino-acid decarboxylase (DDC); EC 4.1.1.28; in Cytosol
35. Oxoglutaric acid + L-Tyrosine <=> 4-Hydroxyphenylpyruvic acid + L-Glutamic acid; in Cytosol
36. 4-Hydroxyphenylpyruvic acid => 2-Hydroxy-3-(4-hydroxyphenyl)propenoic acid; enzyme: Macrophage migration inhibitory factor (MIF); in Cytosol
37. 4-Hydroxyphenylpyruvic acid + Oxygen => Carbon dioxide + Homogentisic acid; in Cytosol
38. Oxygen + Homogentisic acid => Maleylacetoacetic acid; enzyme: Homogentisate 1,2-dioxygenase (HGD); EC 1.13.11.5; in Cytosol
39. Maleylacetoacetic acid => 4-Fumarylacetoacetic acid; enzyme: Maleylacetoacetate isomerase (GSTZ1); in Cytosol
40. 4-Fumarylacetoacetic acid + Water => Acetoacetic acid + Fumaric acid; enzyme: Fumarylacetoacetase (FAH); EC 3.7.1.2; in Cytosol
41. L-Aspartic acid + Oxoglutaric acid => Oxalacetic acid + L-Glutamic acid; enzyme: Aspartate aminotransferase, cytoplasmic (GOT1); in Cytosol

Linked pathways
Thyroid Hormone Synthesis (SMP0000716) via L-Tyrosine; Phenylalanine and Tyrosine Metabolism (SMP0000008) via L-Tyrosine

Proteins
Amiloride-sensitive amine oxidase [copper-containing] (AOC1, P19801); Phenylethanolamine N-methyltransferase (PNMT, P11086); Amine oxidase [flavin-containing] A (MAOA, P21397); Homogentisate 1,2-dioxygenase (HGD, Q93099); Maleylacetoacetate isomerase (GSTZ1, O43708); 3-hydroxyanthranilate 3,4-dioxygenase (HAAO, P46952); Tyrosinase (TYR, P14679); Macrophage migration inhibitory factor (MIF, P14174); Catechol O-methyltransferase (COMT, P21964); Aspartate aminotransferase, cytoplasmic (GOT1, P17174); Aromatic-L-amino-acid decarboxylase (DDC, P20711); Aldehyde dehydrogenase, dimeric NADP-preferring (ALDH3A1, P30838); Dopamine beta-hydroxylase (DBH, P09172); Fumarylacetoacetase (FAH, P16930); L-dopachrome tautomerase (DCT, P40126); Alcohol dehydrogenase 1A (ADH1A, P07327)

Metabolites
2-Hydroxy-3-(4-hydroxyphenyl)propenoic acid; 3,4-Dihydroxybenzeneacetic acid; 3,4-Dihydroxymandelaldehyde; 3,4-Dihydroxymandelic acid; 3,4-Dihydroxyphenylacetaldehyde; 3,4-Dihydroxyphenylglycol; 3-Methoxy-4-hydroxyphenylglycolaldehyde; 3-Methoxytyramine; 4-Fumarylacetoacetic acid; 4-Hydroxyphenylpyruvic acid; 4a-Hydroxytetrahydrobiopterin; 5,6-Dihydroxyindole; 5,6-Dihydroxyindole-2-carboxylic acid; Acetoacetic acid; Ammonia; Ascorbic acid; Carbon dioxide; Dehydroascorbic acid; Dopamine; Dopaquinone; Epinephrine; Fumaric acid; Guaiacol; Homogentisic acid; Homovanillic acid; Homovanillin; Hydrogen Ion; Hydrogen peroxide; Indole-5,6-quinone; L-Aspartic acid; L-Dopa; L-Dopachrome; L-Glutamic acid; L-Tyrosine; Leucodopachrome; Maleylacetoacetic acid; Melanin; Metanephrine; Methylamine; NAD; NADH; NADP; NADPH; Norepinephrine; Normetanephrine; Oxalacetic acid; Oxoglutaric acid; Oxygen; Pyrocatechol; S-Adenosylhomocysteine; S-Adenosylmethionine; Tetrahydrobiopterin; Tyramine; Vanillylmandelic acid; Vanylglycol; Water; p-Hydroxyphenylacetic acid

References
PMID 2300263, PMID 16722595, PMID 25635379, PMID 6577005, PMID 21633705, PMID 7678807, PMID 4387001, PMID 16734418, PMID 10652282, PMID 23157446, PMID 22745813, PMID 1973834, PMID 7908801, PMID 7999802, PMID 1974457, PMID 14702039